JAK-STAT and chemokine signaling pathwaysA
Transcriptome Analysis of Monozygotic Twin Brothers with Childhood Primary Myelofibrosis. Nan Ding, et al. Genomics Proteomics Bioinformatics. 2017 Feb;15(1):37-48. PMC5339410, F6

JAK-STAT and chemokine signaling pathwaysA. The JAK-STAT signaling pathway was activated in the Y2 sample. B. The chemokine signaling pathway was also activated in the Y2 sample. Expression of JAK-family coding genes was up-regulated in the Y2 sample. Red and green nodes indicate coding genes with up-regulated and down-regulated expression in the Y2 sample, respectively.

Automatic matches of the figure's words to Homo sapiens gene names (unchecked): STAM, SOCS3, IFNAR2, JAK1, IFNGR2, JAK2, IL2RG, JAK3, STAT3, BCL2L1, STAT5B, IRF9, AKT1, SOS2, GRB2, CCL2, SRC, LYN, MAPK3, ADCY7, PRKACA
Automatic matches of the figure's words to Mus musculus gene names (unchecked): Stam, Socs3, Ifnar2, Jak1, Ifngr2, Jak2, Il2rg, Jak3, Stat3, Bcl2l1, Stat5b, Irf9, Akt1, Sos2, Grb2, Ccl2, Src, ras, Lyn, Mapk3, Adcy7, Prkaca
